Ortholog: small acid-soluble spore protein K (minor)
KEGG ortholog K06428
Symbol: sspK

## Genes in model organisms
  Bacillus subtilis subsp. subtilis 168: sspK
